(Gal)3 (GalNAc)1 (Glc)1 (GlcNAc)1 (LFuc)2
KEGG glycan G05324

Properties
- Mass: 1365.3
- Composition: (Gal)3 (GalNAc)1 (Glc)1 (GlcNAc)1 (LFuc)2

Cross-references
- CCSD
- GlyTouCan: G19506NG
- JCGGDB: JCGG-STR011579
